Synthesis of the Hexahydropyrrolo-[3,2-c]-quinoline Core Structure and Strategies for Further Elaboration to Martinelline, Martinellic Acid, Incargranine B, and Seneciobipyrrolidine
Synthesis of the Hexahydropyrrolo-[3,2-c]-quinoline Core Structure and Strategies for Further Elaboration to Martinelline, Martinellic Acid, Incargranine B, and Seneciobipyrrolidine. Marianne B. Haarr, et al. Molecules. 2021 Jan;26(2):341. PMC7827258, SF37

Lawrence and co-workers’ proposed biosynthetic pathway to incargranine B (3).
